Pathway: tRNA-queuosine biosynthesis
Organism: Bacillus anthracis (strain CDC 684 / NRRL 3495)

Class: tRNA modification

Member: S-adenosylmethionine:tRNA ribosyltransferase-isomerase, gene queA (BAMEG_4682), UniProt C3L6U7, EC 2.4.99.17
  7-aminomethyl-7-carbaguanosine(34) in tRNA + S-adenosyl-L-methionine = epoxyqueuosine(34) in tRNA + adenine + L-methionine + 2 H(+) [RHEA:32155]
  Location: Cytoplasm
  Evidence for the pathway: by sequence model
Member: NADPH-dependent 7-cyano-7-deazaguanine reductase, gene queF (BAMEG_3233), UniProt C3LAK7, EC 1.7.1.13
  7-aminomethyl-7-carbaguanine + 2 NADP(+) = 7-cyano-7-carbaguanine + 2 NADPH + 3 H(+) [RHEA:13409]
  Location: Cytoplasm
  Function: Catalyzes the NADPH-dependent reduction of 7-cyano-7-deazaguanine (preQ0) to 7-aminomethyl-7-deazaguanine (preQ1).
  Evidence for the pathway: by sequence model
Member: Queuine tRNA-ribosyltransferase, gene tgt (BAMEG_4681), UniProt C3L6U6, EC 2.4.2.29
  7-aminomethyl-7-carbaguanine + guanosine(34) in tRNA = 7-aminomethyl-7-carbaguanosine(34) in tRNA + guanine [RHEA:24104]
  Cofactors: Zn(2+)
  Function: Catalyzes the base-exchange of a guanine (G) residue with the queuine precursor 7-aminomethyl-7-deazaguanine (PreQ1) at position 34 (anticodon wobble position) in tRNAs with GU(N) anticodons (tRNA-Asp, -Asn, -His and -Tyr). Catalysis occurs through a double-displacement mechanism. The nucleophile active site attacks the C1' of nucleotide 34 to detach the guanine base from the RNA, forming a covalent enzyme-RNA intermediate. The proton acceptor active site deprotonates the incoming PreQ1, allowing a nucleophilic attack on the C1' of the ribose to form the product. After dissociation, two additional enzymatic reactions on the tRNA convert PreQ1 to queuine (Q), resulting in the hypermodified nucleoside queuosine (7-(((4,5-cis-dihydroxy-2-cyclopenten-1-yl)amino)methyl)-7-deazaguanosine).
  Evidence for the pathway: by sequence model
